# SLC37A2, solute carrier family 37 (glucose-6-phosphate transporter), member 2 (Homo sapiens)

Lipid-related gene in the LIPID MAPS Proteome Database (LMP006620). Gene ID 219855. UniProt Q8TED4.

Synonyms: pp11662
Alternate names: sugar phosphate exchanger 2; solute carrier family 37 member 2; solute carrier family 37 (glycerol-3-phosphate transporter), member 2
Map Location: 11q24.2
Similarity: Belongs to the major facilitator superfamily. Organophosphate:Pi antiporter (OPA) (TC 2.A.1.4) family.
Subcellular Location: Membrane ; Multi-pass membrane protein .
GO function: transporter activity (IEA)
GO process: carbohydrate transport (IEA); transmembrane transport (IEA)
GO component: extracellular vesicular exosome (IDA); integral component of membrane (IEA)
Domains: Major facilitator superfamily; Major facilitator superfamily domain; Sugar phosphate transporter